Organism: Homo sapiens
Modification: ubiquitination

Substrates and sites (the sources may list a subunit or partner of the modifying enzyme):
- RAC1: Lys147 [SIGNOR; PMID 23864022]

Enzyme: HACE1
Protein name: E3 ubiquitin-protein ligase HACE1